Target: ARHGAP42
Organism: Homo sapiens
Identifier: A6NI28
Protein name: Rho GTPase-activating protein 42

Regulation collected from pathway and interaction resources:
1. E2F4 (Transcription factor E2F4) regulates transcription of ARHGAP42 [HTRIdb; PMID 17531812]
2. FOXP3 (Forkhead box protein P3) regulates transcription of ARHGAP42 [HTRIdb; PMID 20554955]

Intercellular roles and location: intracellular